cdk5r1b (ZFIN:ZDB-GENE-040718-220)
Organism: Danio rerio
Type: Gene Ontology causal activity model

Annotated activities:
- cdk5r1b acts causally upstream of or within amacrine cell differentiation [mutant phenotype: PMID 24115595]
- cdk5r1b acts causally upstream of or within retina development in camera-type eye [mutant phenotype: PMID 24115595]
- cdk5r1b acts causally upstream of or within retina layer formation [mutant phenotype: PMID 18753621]
- cdk5r1b acts causally upstream of or within embryonic retina morphogenesis in camera-type eye [mutant phenotype: PMID 18753621]